MNXR166671: reaction in the MetaNetX namespace

Reaction: AH2 + all-trans-lycopene = all-trans-neurosporene + A
Not balanced or not checked.

The same reaction in each source database:
- Rhea 30623: all-trans-neurosporene + A = all-trans-lycopene + AH2
